Pathway figure: Representative molecular pathways of breast cancer induction by PCBs compound exposure
Paper: Molecular mechanisms of polychlorinated biphenyls in breast cancer: insights from network toxicology and molecular docking approaches. Xiaoyu Yang, et al. Front Pharmacol. 2025;16(NA). PMC12202659, F7
Automatic matches of the figure's words to Homo sapiens gene names (unchecked): MTOR, RAC1, SYK, BCR, CD19, CD37, PTEN, RBL2, BAD, MDM2, MAX, TNF, TRAF2, MAFK

Caption: Representative molecular pathways of breast cancer induction by PCBs compound exposure. (A) Illustration of the PI3K-AKT signaling pathway displaying gene expression changes upon PCBs exposure. (B) Depiction of the MAPK signaling pathway with gene expression alterations due to PCBs exposure. Upregulated genes are marked in red, and downregulated genes in green
